(2S,3R)-2,3-Dihydroxy-5-oxohexanedioate
KEGG compound C21091
Also called: 3-Deoxy-D-threo-hex-2-ulosarate

[Properties]
* Formula: C6H8O7
* Exact mass: 192.027
* Mol weight: 192.1235

[Reactions]
* D-Galactarate <=> (2S,3R)-2,3-Dihydroxy-5-oxohexanedioate + H2O (R11077, EC 4.2.1.158)

[Cross-references]
* PubChem: 310920472
